# 16S rRNA (uracil1498-N3)-methyltransferase
EC 2.1.1.193
Class: Transferases > Transferring one-carbon groups > Methyltransferases
Systematic name: S-adenosyl-L-methionine:16S rRNA (uracil1498-N3)-methyltransferase
Also called: DUF558 protein; YggJ; RsmE; m3U1498 specific methyltransferase

Reaction
S-adenosyl-L-methionine + uracil1498 in 16S rRNA = S-adenosyl-L-homocysteine + N3-methyluracil1498 in 16S rRNA

Substrates
S-adenosyl-L-methionine; uracil1498 in 16S rRNA

Products
S-adenosyl-L-homocysteine; N3-methyluracil1498 in 16S rRNA

Comment
The enzyme specifically methylates uracil1498 at N3 in 16S rRNA.

Orthologs
16S rRNA (uracil1498-N3)-methyltransferase (rsmE, K09761): Arabidopsis AT1G50000; E. coli rsmE

History
EC 2.1.1.193 created 2010

References
Basturea GN et al. Identification and characterization of RsmE, the founding member of a new RNA base methyltransferase family. RNA 12:426-34 (2006) PMID:16431987
Basturea GN and Deutscher MP. Substrate specificity and properties of the Escherichia coli 16S rRNA methyltransferase, RsmE. RNA 13:1969-76 (2007) PMID:17872509
